Pathway figure: Lipid metabolic reprogramming in PH
Paper: Roles of Lipid Metabolism in Pulmonary Hypertension: Friend or Foe?. Wei Huang, et al. Biomolecules. 2025 Dec;15(12). PMC12730498, F1
Candidate Homo sapiens genes, from OCR of the figure and alias matching: CD36, ACLY, ACACA, FASN, SCD, FADS2, ACSL3, ACSL4

Caption: Lipid metabolic reprogramming in PH. Cellular lipid synthesis integrates multiple metabolic inputs. Fatty acids can be supplied through passive diffusion or protein-mediated transport (e.g., FATPs and CD36). In addition, the coordinated upregulation of glycolysis and glutaminolysis ensures a continuous supply of acetyl-CoA and citrate. Along with the acetyl-CoA generated from mitochondrial FAO, these sources converge in the TCA cycle to produce citrate. Exported citrate provides acetyl-CoA via ACLY, fueling both fatty acid and cholesterol biosynthesis. The rate-limiting step of lipogenesis is catalyzed by ACACA, producing malonyl-CoA, which, together with acetyl-CoA, is utilized by FASN to generate palmitate. This product can be further elongated by ELOVL or desaturated by SCD and FADS2 to form SFAs and MUFAs. Cholesterol synthesis begins with acetyl-CoA, which is processed by HMGCS through the mevalonate pathway. Lipids are stored in LDs in the form of TAGs, with DGAT catalyzing the final step of TAG synthesis. During the pathogenesis of PH, cells reprogram lipid metabolism to adapt to genetic alterations and environmental stress, as illustrated by the altered pathways and upregulated proteins highlighted in the figure. Red arrows in the figure denote the upregulated expression of target molecules in PH. ACACA: acetyl-CoA carboxylase; ACLY: ATP-citrate lyase; ACSL: acyl-CoA synthetase long-chain family; CD36: cluster of differentiation 36; CPT1: carnitine palmitoyltransferase 1; ELOVL: elongation of very long-chain fatty acid proteins; FADS2: fatty acid desaturase 2; FASN: fatty acid synthase; FATPs: fatty acid transport proteins; FFAs: free fatty acids; GLUT1: glucose transporter 1; HKII: hexokinase II; HMG-CoA: 3-hydroxy-3-methylglutaryl-CoA; HMGCS: 3-hydroxy-3-methylglutaryl-CoA synthase; MUFAs: monounsaturated fatty acids; PFK: phosphofructokinase; SCD: stearoyl-coA desaturase; SFAs: saturated fatty acids; TAGs: triacylglycerols; TCA: tricarboxylic acid. This figure was created with BioRender.com
